Organism: Bos taurus
Type: enzyme
General function: Involved in protein binding

Associated metabolites:
Potassium

Protein: KCTD17 protein (gene KCTD17, UniProt A7YWL3, BMDBP02655)